# SNTB1
Type: protein
Organism: Homo sapiens
Identifier: Q13884
Protein name: Beta-1-syntrophin

Targets:
- SNTB1 down-regulates MAPK12. PMID 29681515
- SNTB1 down-regulates MAPK12 by binding. PMID 29681515
- SNTB1 is a component of DGC (complex). PMID 15117830, PMID 29681515